# hsa-miR-4999-3p

Organism: Homo sapiens
Source: miRTarBase
Content: experimentally tested microRNA to target interactions; genes are those of the organism named

Weak evidence from HITS-CLIP, PMID 19536157 (6):
- C1orf210 (chromosome 1 open reading frame 210)
- CEBPD (CCAAT enhancer binding protein delta)
- KCNQ5 (potassium voltage-gated channel subfamily Q member 5)
- RRP8 (ribosomal RNA processing 8)
- RYBP (RING1 and YY1 binding protein)
- SOWAHA (sosondowah ankyrin repeat domain family member A)

Weak evidence from HITS-CLIP, PMID 23313552 (1):
MTA1

Weak evidence from HITS-CLIP, PMID 23824327 (6):
POT1, SNX27, RFC2, YARS2, CDNF, TMED8

Weak evidence from HITS-CLIP, PMID 24906430 (1):
- INKA2 (inka box actin regulator 2)

Weak evidence from HITS-CLIP, PMID 27418678 (1):
- C21orf91 (chromosome 21 open reading frame 91)

Weak evidence from PAR-CLIP, PMID 20371350 (4):
- DDX3X (DEAD-box helicase 3 X-linked)
- FHL2 (four and a half LIM domains 2)
- HIPK3 (homeodomain interacting protein kinase 3)
- SRSF11 (serine and arginine rich splicing factor 11)

Weak evidence from PAR-CLIP, PMID 21572407 (3):
- COLEC12 (collectin subfamily member 12)
- ZNF589 (zinc finger protein 589)
- SMIM13 (small integral membrane protein 13)

Weak evidence from PAR-CLIP, PMID 22012620 (3):
MARCHF4 CHEK2 MTHFD1

Weak evidence from PAR-CLIP, PMID 23446348 (1):
HIP1

Weak evidence from PAR-CLIP, PMID 23592263 (5):
- APOL6 (apolipoprotein L6)
- ATP5MC3 (ATP synthase membrane subunit c locus 3)
- PELO (pelota mRNA surveillance and ribosome rescue factor)
- SFXN1 (sideroflexin 1)
- ZNF354B (zinc finger protein 354B)

Weak evidence from PAR-CLIP, PMID 24398324 (2):
DNAJB6, SUCO

Weak evidence from PAR-CLIP, PMID 26701625 (1):
HGS

Weak evidence from PAR-CLIP, PMID 27292025 (3):
KDELR1 SEC14L4 SPIB
